Left side:
- glycine [glycine zwitterion] (outside): CHEBI:57305; formula C2H5NO2, charge 0; SMILES [NH3+]CC(=O)[O-]
- chloride (outside): CHEBI:17996; formula Cl, charge -1; SMILES [Cl-]
- 2 x Na(+) [sodium(1+)] (outside): CHEBI:29101; formula Na, charge 1; SMILES [Na+]
Right side:
- glycine [glycine zwitterion] (inside): CHEBI:57305; formula C2H5NO2, charge 0; SMILES [NH3+]CC(=O)[O-]
- chloride (inside): CHEBI:17996; formula Cl, charge -1; SMILES [Cl-]
- 2 x Na(+) [sodium(1+)] (inside): CHEBI:29101; formula Na, charge 1; SMILES [Na+]
Reaction SMILES (left to right): [NH3+]CC(=O)[O-].[Cl-].[Na+].[Na+]>>[NH3+]CC(=O)[O-].[Cl-].[Na+].[Na+]
Status: approved, transport across a membrane, chemically balanced.

Enzymes curated in Swiss-Prot (12 proteins, 5 organisms):
- Homo sapiens (Human): SLC6A9, Sodium- and chloride-dependent glycine transporter 1 (P48067; experimental; PMID:8183239); SLC6A20, Sodium- and chloride-dependent transporter XTRP3 (Q9NP91; experimental; PMID:33428810); SLC6A14, Sodium- and chloride-dependent neutral and basic amino acid transporter B(0+) (Q9UN76; experimental; PMID:10446133, PMID:17855766)
- Mus musculus (Mouse): Slc6a18, Sodium-dependent neutral amino acid transporter B(0)AT3 (O88576; experimental; PMID:19478081, PMID:20377526); Slc6a9, Sodium- and chloride-dependent glycine transporter 1 (P28571; experimental; PMID:14622582); Slc6a20a, Sodium- and chloride-dependent transporter XTRP3A (Q8VDB9; experimental; PMID:33428810); Slc6a14, Sodium- and chloride-dependent neutral and basic amino acid transporter B(0+) (Q9JMA9; experimental; PMID:11306607, PMID:11447016)
- Rattus norvegicus (Rat): Slc6a9, Sodium- and chloride-dependent glycine transporter 1 (P28572; experimental; PMID:1534013, PMID:16181645); Slc6a18, Sodium-dependent neutral amino acid transporter B(0)AT3 (Q62687; by similarity); Slc6a20, Sodium- and chloride-dependent transporter XTRP3 (Q64093; by similarity)
- Bos taurus (Bovine): SLC6A9, Sodium- and chloride-dependent glycine transporter 1 (Q28039; by similarity)
- Xenopus laevis (African clawed frog): slc6a9, Sodium- and chloride-dependent glycine transporter 1 (A7Y2W8; by similarity)

Literature: PMID:11306651, PMID:10446133, PMID:10719892, PMID:11846403

These participants make up RHEA:70691: glycine(out) + chloride(out) + 2 Na(+)(out) = glycine(in) + chloride(in) + 2 Na(+)(in)
